# Fenobucarb
KEGG compound C14425
Also called: 2-sec-Butylphenyl N-methylcarbamate; BPMC

[Properties]
  Formula: C12H17NO2
  Exact mass: 207.1259
  Mol weight: 207.27

[Classification]
  Pesticides > Pesticides > Insecticides > Carbamate insecticides

[Cross-references]
  CAS: 3766-81-2
  PubChem: 17395425
  ChEBI: 34304
  J-GLOBAL: J3.059G
